Complex: Propionyl-CoA carboxylase
Organism: Homo sapiens
Source: CORUM
Purification: electron microscopy; molecular sieving; x-ray crystallography
Reference: PMID 20725044
The holoenzyme of Propionyl-coenzyme A carboxylase is an alpha(6)beta(6) dodecamer, with a molecular mass of 750 kDa. Biotin is an obligate co-factor.
Synonyms: Propionyl-coenzyme A carboxylase, PCC holoenzyme
Functions: propionyl-CoA carboxylase activity; mitochondrion; biotin binding
Disease: Deficiencies in the biotin-dependent enzyme propionyl-coenzyme A carboxylase are linked to propionic acidemia. (PMID:29033250)

Subunits (2):
- PCCA (propionyl-CoA carboxylase subunit alpha): Propionyl-CoA carboxylase alpha chain, mitochondrial; 6 copies
- PCCB (propionyl-CoA carboxylase subunit beta): Propionyl-CoA carboxylase beta chain, mitochondrial; 6 copies
